MNXR130201: pyrroline-5-carboxylate reductase

Reaction: 1-Thiopyrroline-5-carboxylate (MNXM164045) + NADPH (MNXM738702) = NADP(+) (MNXM5) + L-thioproline (MNXM737054)
Not balanced or not checked.
Compounds:
- 1-Thiopyrroline-5-carboxylate (MNXM164045; sabiorkM:25981)
- NADPH (MNXM738702; chebi:57783), C21H26N7O17P3, charge -4, SMILES NC(=O)C1=CN([C@@H]2O[C@H](COP(=O)([O-])OP(=O)([O-])OC[C@H]3O[C@@H](N4C=NC5=C4N=CN=C5N)[C@H](OP(=O)([O-])[O-])[C@@H]3O)[C@@H](O)[C@H]2O)C=CC1
- NADP(+) (MNXM5; chebi:58349), C21H25N7O17P3, charge -3, SMILES NC(=O)C1=CC=C[N+]([C@@H]2O[C@H](COP(=O)([O-])OP(=O)([O-])OC[C@H]3O[C@@H](N4C=NC5=C4N=CN=C5N)[C@H](OP(=O)([O-])[O-])[C@@H]3O)[C@@H](O)[C@H]2O)=C1
- L-thioproline (MNXM737054; chebi:45171), C4H7NO2S, charge 0, SMILES O=C(O)[C@@H]1CSCN1
EC numbers: 1.5.1.2 (pyrroline-5-carboxylate reductase)

The same reaction in each source database:
- SABIO-RK 10982: NADP+ + Thioproline = H+ + NADPH + 1-Thiopyrroline-5-carboxylate
